Candidate Drosophila melanogaster genes, from OCR of the figure and alias matching: cuff, moon, del, Trf2, rhi, fkh, aub, AGO3, piwi, Me, On

Caption: piRNA biogenesis mechanisms in flies, mice and worms. Simplified models for piRNA biogenesis are shown for D. melanogaster (flies), M. musculus (mice) and C. elegans (worms). (a) Transcription at piRNA clusters, (b) the piRNA biogenesis process and (c) transposon silencing by piRNAs. In the fly germline, piRNA clusters are marked by H3K9me3. The transcription by RNA Pol II is facilitated by RDC complex along with Moonshiner and TRF2. The transcripts are bound by TREX and UAP56. In the cytoplasm, these transcripts are processed into piRNAs by a ping-pong amplification cycle. The phased piRNAs are further bound by Piwi which can lead to transcriptional silencing by directing histone modification. In the soma, piRNA clusters are transcribed by canonical promoter by RNA Pol II. These transcripts are processed into piRNAs in the Yb bodies present in the cytoplasm and loaded into Piwi, which enters the nucleus to silence transposons. The Slicer cleavage by PIWI Argonautes is shown by vertical scissors and Zucchini mediated cleavage leading to phased piRNAs is shown by tilted scissors. In mice, A-MYB acts as a transcription factor for pachytene piRNA cluster transcription by RNA Pol II. No such transcription factor is known for pre-pachytene piRNA clusters. The ping-pong cycle in the pre-pachytene stage leads to an amplification of piRNAs. piRNA bound MIWI2 can silence transposons by directing DNA methylation. In the pachytene stage, MIWI Slicer cleavage leads to post-transcriptional silencing of transposons. In worms, each piRNA cluster encodes for one piRNA and has its own promoter identified by the Ruby motif. The RNA Pol II mediated transcription is directed by Forkhead and TOFU proteins. Recognition of target by piRNA bound PRG-1 leads to a generation of 22G-RNAs. These secondary 22G-RNAs can mediate transcriptional silencing when in complex with worm specific Argonautes (WAGOs).
Paper: Rapid evolution and conserved function of the piRNA pathway. Swapnil S. Parhad, et al. Open Biol. 2019 Jan;9(1):180181. PMC6367137, F3
Pathway figure: piRNA biogenesis mechanisms in flies, mice and worms
